Regulon: TalR regulon
Organism: Polaromonas sp. JS666
Source: RegPrecise 3
Regulator type: Transcription factor
Size: 3 genes in 2 operons
Method: comparative genomics reconstruction; positions are relative to the first gene's start codon
Biological process: L-talarate utilization
Effector: L-talarate
Regulator family: LacI
Regulator locus tag: Bpro_0436
Regulog: TalR - Comamonadaceae

Regulated operons:
Operon talR
  Site: TAATGATAACGTTGTCATTT at -328 (score 6.8)
  talR (Bpro_0436): Predicted L-talarate-specific transcriptional regulator, LacI family
Operon talD-tctC
  Sites: AAATGACAACGTTATCATTA at -281 (score 6.8); AAATGATAACGTTATCATTT at -159 (score 7)
  talD (Bpro_0435): L-talarate dehydratase (EC 4.2.1.-)
  tctC (Bpro_0434): Tripartite tricarboxylate transporter family receptor, putative transporter for L-talarate
